MNXR196546: protocatechuate 4,5-dioxygenase

Reaction: 6-chloro-2-hydroxy-4-carboxymuconate-6-semialdehyde + H(+) = O2 + 5-chloroprotocatechuate
Mass and charge balanced.
Compounds:
- 6-chloro-2-hydroxy-4-carboxymuconate-6-semialdehyde (MNXM1363485; metacycM:CPD-11223), C7H3ClO6, charge -2, SMILES O=C(Cl)/C=C(\C=C(/O)C(=O)[O-])C(=O)[O-]
- H(+) (MNXM1; mnx:PROTON), H, charge 1, SMILES [H+]
- O2 (MNXM735438; chebi:15379), O2, charge 0, SMILES O=O
- 5-chloroprotocatechuate (MNXM8168; metacycM:CPD-11222), C7H4ClO4, charge -1, SMILES O=C([O-])C1=CC(O)=C(O)C(Cl)=C1
EC numbers: 1.13.11.8 (protocatechuate 4,5-dioxygenase)

The same reaction in each source database:
- MetaCyc RXN-10425: 5-chloroprotocatechuate + dioxygen => 6-chloro-2-hydroxy-4-carboxymuconate-6-semialdehyde + H+
